Automatic matches of the figure's words to Homo sapiens gene names (unchecked): NLRP3, NLRC4, AIM2, NLRP1, IL18, IL10, IL1B, HMGB1, BAX, BAD, GZMA, GZMB, IL13
Automatic matches of the figure's words to Mus musculus gene names (unchecked): Nlrp3, Nlrc4, Aim2, Il18, Il10, Il1b, Hmgb1, Bax, Bad, Gzma, Gzmb, Il13

Caption: The canonical inflammasome and non-canonical inflammasome pathway in pyroptosis. The canonical inflammasome is assembled in response to exogenous pathogens and endogenous damage by intracellular sensor proteins, including NLRP1b, NLRC4, NLRP3, AIM2 and Pyrin. The canonical inflammasomes recruit pro-caspase 1 through inflammasome adaptor protein ASC, leading self-cleavage and activation of caspase 1. Active caspase 1 cleaves pro-inflammatory cytokines pro-IL-1β, pro-IL-18, leading to maturation of IL-1β, IL-18. Active caspase 1 cleaves GSDMD protein at the middle linker, liberating the cytotoxic N-terminus to form pore on plasma membrane, which allows the release of mature IL-1β, IL-18. In non-canonical pathway, LPS directly binds to murine pro-caspase 11 or its human homologs pro-caspase 4 and 5, leading activation of caspase 11/4/5. In non-canonical inflammasome pathway, cleavage of GSDMD is executed by active caspase 11 or caspase 4 and 5 upon direct binding of cytosolic LPS. Chemotherapy drugs could induce pyroptosis in epithelial cells through activating mitochondrial death machinery and caspase 3. In this case, GSDME is cleaved by active caspase 3. GSDME-N in turn activates NLRP3 inflammasome, leading to activation of caspase 1/GSDMD cascade, which promotes maturation of IL-1β, IL-18. Gasdermins could be cleaved by Lymphocyte-derived granzymes proteases, unleashing the pore-formation ability to trigger pyroptosis of cancer cells
Paper: Pyroptosis: a new paradigm of cell death for fighting against cancer. Yixin Tan, et al. J Exp Clin Cancer Res. 2021;40:153. PMC8091792, F1
Pathway figure: Pyroptosis: a new paradigm of cell death for fighting against cancer
